Phosphatidylethanolamine biosynthesis in Yersinia pestis

Class: Phospholipid metabolism

Sub-pathway: phosphatidylethanolamine from CDP-diacylglycerol
Step 2 of 2: Phosphatidylserine decarboxylase proenzyme, gene psd (YPO0364), UniProt Q8ZIX1, EC 4.1.1.65
  a 1,2-diacyl-sn-glycero-3-phospho-L-serine + H(+) = a 1,2-diacyl-sn-glycero-3-phosphoethanolamine + CO2 [RHEA:20828]
  Cofactors: pyruvate
  Location: Cell membrane; Peripheral membrane protein
  Evidence for the pathway: by sequence model
